MNXR156431: Exchange of 17Alpha-Hydroxypregnenolone Sulfate

Reaction: 17Alpha-Hydroxypregnenolone Sulfate (MNXM734396) [side 1] = 17Alpha-Hydroxypregnenolone Sulfate (MNXM734396) [side 2]
Mass and charge balanced. Transport between compartments.

The same reaction in each source database:
- BiGG EX_CE1352_e (Exchange of 17Alpha-Hydroxypregnenolone Sulfate): 17Alpha-Hydroxypregnenolone Sulfate [model boundary] = 17Alpha-Hydroxypregnenolone Sulfate [extracellular]
